Galr1 (MGI:MGI:1096364)
GO-CAM causal activity model. Organism: Mus musculus.

Annotated activities:
- Galr1 has galanin receptor activity [author statement supported by traceable reference: PMID 12533601]